Organism: Mycobacterium tuberculosis H37Rv
Source: CoryneRegNet 7

Activated targets (5):
- Rv0759c, hypothetical protein: site GGTGGTGccacgCGCCGAAATCGACCACTG, experimental (Minch et al. 2015), PMID 25581030
- Rv2884, transcriptional regulator: experimental (Minch et al. 2015), PMID 25581030
Operon starting at Rv0212c
  - Rv0213c, methyltransferase: experimental (Minch et al. 2015), PMID 25581030
- Rv0941c, hypothetical protein: site TCGAGGTGCGCC, experimental (Minch et al. 2015), PMID 25581030
Operon starting at Rv3286c
  - rsbW (Rv3287c), anti-sigma factor RsbW: site GCGCCAGGTTC, experimental (Minch et al. 2015), PMID 25581030

Regulon: sigF regulon
Regulator gene: Rv3286c, RNA polymerase sigma factor SigF
